Organism: Homo sapiens

Regulation collected from pathway and interaction resources:
Binding partners, no direction known: CEBPE [HPRD, Lit-BM-17; PMID 15588942]; CEBPG [HINT, HPRD, IntAct, SPIKE; PMID 33961781, 16189514, 16713569]; DOT1L [HINT, Lit-BM-17; PMID 19864429, 20203130, 26496610, 33961781]; MED15 [HPRD, SPIKE; PMID 16189514, 16713569]; UBQLN4 [HPRD, Lit-BM-17, SPIKE; PMID 16713569]

Intercellular roles and location: intracellular

Target: MLLT6
Identifier: P55198
Protein name: Protein AF-17